Curated chemical-gene interactions, Comparative Toxicogenomics Database
Organism: Periplaneta americana

Interactions in context:
- the compound affects the reaction [OAMB protein affects the abundance of Cyclic AMP] (PMID 15986384)
- the compound inhibits the reaction [OAMB protein binds to Yohimbine] (PMID 15986384)
- the compound promotes the reaction [OAMB protein results in increased transport of Calcium] (PMID 15986384)

Compound: Eugenol (MeSH D005054)
